Curated chemical-gene interactions, Comparative Toxicogenomics Database
Organism: organism not stated

Interactions in context:
- the compound binds to and results in increased activity of OPRM1 protein (PMID 10215673, 10862807)

Compound: Methadyl Acetate (MeSH D008692)
